Reaction: 1-Hexadecanol + Palmitoylglycerone phosphate <-> Palmitate + 1-O-Hexadecyl glycerone phosphate (SABIO-RK)

Cavia porcellus: alkylglycerone-phosphate synthase (EC 2.5.1.26), AGPS (P97275). Source: Ether lipid synthesis: purification and identification of alkyl dihydroxyacetone phosphate synthase from guinea-pig liver (PMID 8399344).
  1-Hexadecanol + Palmitoylglycerone phosphate => 1-O-Hexadecyl glycerone phosphate + Palmitate; tissue liver; rate law Michaelis-Menten; pH 7.5, 37 °C; concentration(Palmitoylglycerone phosphate) 0 to 0.00045 M, Km(Palmitoylglycerone phosphate) 6.8e-05 M, concentration(1-Hexadecanol) 0.0005 M, Vmax 7e-07 mol s^-1 g^-1
  Palmitoylglycerone phosphate + 1-Hexadecanol => 1-O-Hexadecyl glycerone phosphate + Palmitate; tissue liver; rate law Michaelis-Menten; pH 7.5, 37 °C; concentration(1-Hexadecanol) 0 to 0.0005 M, concentration(Palmitoylglycerone phosphate) 0.0003 M, Km(1-Hexadecanol) 7.2e-05 M, Vmax 8.333e-07 mol s^-1 g^-1